Adenosylcobalamin biosynthesis in Xanthomonas euvesicatoria pv. vesicatoria (strain 85-10) (Xanthomonas campestris pv. vesicatoria)

Class: Cofactor biosynthesis

Member: Cobyric acid synthase, gene cobQ (XCV3317), UniProt Q3BQB5
  Function: Catalyzes amidations at positions B, D, E, and G on adenosylcobyrinic A,C-diamide. NH(2) groups are provided by glutamine, and one molecule of ATP is hydrogenolyzed for each amidation.
  Evidence for the pathway: by sequence model
